Pyridoxal 5'-phosphate biosynthesis in Mycobacterium marinum (strain ATCC BAA-535 / M)

Class: Cofactor biosynthesis

Member: Pyridoxal 5'-phosphate synthase subunit PdxT, gene pdxT (MMAR_2096), UniProt B2HN48, EC 4.3.3.6, 3.5.1.2
  aldehydo-D-ribose 5-phosphate + D-glyceraldehyde 3-phosphate + L-glutamine = pyridoxal 5'-phosphate + L-glutamate + phosphate + 3 H2O + H(+) [RHEA:31507]
  L-glutamine + H2O = L-glutamate + NH4(+) [RHEA:15889]
  Evidence for the pathway: by sequence model
